MNXR176989: very-long-chain enoyl-CoA reductase

Reaction: Very-long-chain trans-2,3-dehydroacyl-CoA + NADPH = NADP(+) + Very-long-Chain-234-Saturated-acyl-CoAs
Not balanced or not checked.
Compounds:
- Very-long-chain trans-2,3-dehydroacyl-CoA (MNXM163004; keggC:C20879), C26H41N7O17P3S*, charge 0, SMILES [*]CC/C=C/C(=O)SCCNC(=O)CCNC(=O)[C@H](O)C(C)(C)COP(=O)(O)OP(=O)(O)OC[C@H]1O[C@@H](N2C=NC3=C2N=CN=C3N)[C@H](O)[C@@H]1OP(=O)(O)O
- NADPH (MNXM738702; chebi:57783), C21H26N7O17P3, charge -4, SMILES NC(=O)C1=CN([C@@H]2O[C@H](COP(=O)([O-])OP(=O)([O-])OC[C@H]3O[C@@H](N4C=NC5=C4N=CN=C5N)[C@H](OP(=O)([O-])[O-])[C@@H]3O)[C@@H](O)[C@H]2O)C=CC1
- NADP(+) (MNXM5; chebi:58349), C21H25N7O17P3, charge -3, SMILES NC(=O)C1=CC=C[N+]([C@@H]2O[C@H](COP(=O)([O-])OP(=O)([O-])OC[C@H]3O[C@@H](N4C=NC5=C4N=CN=C5N)[C@H](OP(=O)([O-])[O-])[C@@H]3O)[C@@H](O)[C@H]2O)=C1
- Very-long-Chain-234-Saturated-acyl-CoAs (MNXM728072; seedM:cpd28329), C44H75N7O17P3S*, charge -4, SMILES [*]CCCCCCCCCCCCCCCCCCCCCCC(=O)SCCNC(=O)CCNC(=O)[C@H](O)C(C)(C)COP(=O)([O-])OP(=O)([O-])OC[C@H]1O[C@@H](N2C=NC3=C(N)N=CN=C32)[C@H](O)[C@@H]1OP(=O)([O-])[O-]
EC numbers: 1.3.1.-

The same reaction in each source database:
- ModelSEED rxn24409 (very-long-chain enoyl-CoA reductase; RXN-7711.c): NADP + Very-long-Chain-234-Saturated-acyl-CoAs = NADPH + H+ + Very-Long-Chain-Trans-23-Dehydroacyl-CoA
- ModelSEED rxn24410 (very-long-chain enoyl-CoA reductase; RXN-7711.r): NADP + Very-long-Chain-234-Saturated-acyl-CoAs = NADPH + H+ + Very-Long-Chain-Trans-23-Dehydroacyl-CoA
